Compound: Episterol
KEGG compound C15777
Also called: (3beta,5alpha)-Ergosta-7,24(28)-dien-3-ol

## Properties
- Formula: C28H46O
- Exact mass: 398.3549
- Mol weight: 398.6642

## Reactions
- Episterol + 2 Ferrocytochrome b5 + Oxygen + 2 H+ <=> 5-Dehydroepisterol + 2 Ferricytochrome b5 + 2 H2O (R07491, EC 1.14.19.20)
- Fecosterol <=> Episterol (R07497)
- Episterone + NADPH + H+ <=> Episterol + NADP+ (R12400, EC 1.1.1.270)

## Pathways
- Steroid biosynthesis (map00100)
- Metabolic pathways (map01100)
- Biosynthesis of secondary metabolites (map01110)

## Modules
- Ergocalciferol biosynthesis, FPP => ergosterol/ergocalciferol (M00102)
- Phytosterol biosynthesis, squalene 2,3-epoxide => campesterol/sitosterol (M00917)

## Classification
- Lipids > ST  Sterol lipids > ST01 Sterols > ST0103 Ergosterols and C24-methyl derivatives

## Cross-references
- CAS: 474-68-0
- PubChem: 47205103
- ChEBI: 50586
- LIPIDMAPS: LMST01030115
- KNApSAcK: C00007272
- NIKKAJI: J12.013H
